RHEA:23644: taurochenodeoxycholate 6alpha-hydroxylase

Enzyme classification: EC 1.14.14.57, taurochenodeoxycholate 6alpha-hydroxylase
Equation: lithocholate + reduced [NADPH--hemoprotein reductase] + O2 = hyodeoxycholate + oxidized [NADPH--hemoprotein reductase] + H2O + H(+)
Left side:
- lithocholate: CHEBI:29744; formula C24H39O3, charge -1; SMILES C[C@H](CCC(=O)[O-])[C@H]1CC[C@H]2[C@@H]3CC[C@@H]4C[C@H](O)CC[C@]4(C)[C@H]3CC[C@]12C
- reduced [NADPH--hemoprotein reductase]: GENERIC:11964; reactive part FMNH2 (CHEBI:57618)
- O2 [dioxygen]: CHEBI:15379; formula O2, charge 0; SMILES O=O
Right side:
- hyodeoxycholate: CHEBI:58875; formula C24H39O4, charge -1; SMILES C[C@H](CCC(=O)[O-])[C@H]1CC[C@H]2[C@@H]3C[C@H](O)[C@@H]4C[C@H](O)CC[C@]4(C)[C@H]3CC[C@]12C
- oxidized [NADPH--hemoprotein reductase]: GENERIC:11965; reactive part FMN (CHEBI:58210)
- H2O [water]: CHEBI:15377; formula H2O, charge 0; SMILES O
- H(+) [hydron]: CHEBI:15378; formula H, charge 1; SMILES [H+]
Reaction SMILES (left to right): [H][C@]12CC[C@]3([H])[C@]([H])(CC[C@@]4(C)[C@@]3([H])CC[C@]4([H])[C@H](C)CCC(=O)[O-])[C@@]1(C)CC[C@@H](O)C2.CC1=C(C)C=C2C(=C1)NC1=C(NC(=O)NC1=O)N2C[C@H](O)[C@H](O)[C@H](O)COP(=O)([O-])[O-].O=O>>[H][C@@]12C[C@H](O)[C@]3([H])C[C@H](O)CC[C@]3(C)[C@@]1([H])CC[C@@]1(C)[C@@]2([H])CC[C@]1([H])[C@H](C)CCC(=O)[O-].CC1=C(C)C=C2C(=C1)/N=C1/C(=O)[N-]C(=O)N=C1N2C[C@H](O)[C@H](O)[C@H](O)COP(=O)([O-])[O-].[H]O[H].[H+]
Status: approved, chemically balanced.
Gene Ontology function: GO:0033780 taurochenodeoxycholate 6alpha-hydroxylase activity
Cross-references: MetaCyc RXN-7977; KEGG R07206

Enzymes curated in Swiss-Prot (1 proteins, 1 organisms):
- Sus scrofa (Pig): CYP4A21, Taurochenodeoxycholic 6 alpha-hydroxylase (Q9GJX5; experimental; PMID:11113117, PMID:3095476)

Literature: PMID:3095476, PMID:7649186, PMID:11159812, PMID:14643796
